MNXR173679: R09317

Reaction: acetyl-CoA (MNXM1104266) + Co(I) corrinoid protein (MNXM5691) + H2O (WATER) = CO2 (MNXM13) + Methyl-Co(III) corrinoid protein (MNXM5822) + CoA (MNXM727276) + 2 e(-) (MNXM861)
Not balanced or not checked.
Compounds:
- acetyl-CoA (MNXM1104266; chebi:57288), C23H34N7O17P3S, charge -4, SMILES CC(=O)SCCNC(=O)CCNC(=O)[C@H](O)C(C)(C)COP(=O)([O-])OP(=O)([O-])OC[C@H]1O[C@@H](N2C=NC3=C2N=CN=C3N)[C@H](O)[C@@H]1OP(=O)([O-])[O-]
- Co(I) corrinoid protein (MNXM5691; keggC:C06021), C19CoN4*21, charge 0, SMILES [*]/C1=C2/N=C(/C([*])=C3\N=C(/C([*])=C4\N([Co])C([*])(C([*])([*])C4([*])[*])C4([*])N=C1C([*])([*])C4([*])[*])C([*])([*])C3([*])[*])C([*])([*])C2([*])[*]
- H2O (WATER; mnx:WATER), H2O, charge 0, SMILES [H]O[H]
- CO2 (MNXM13; chebi:16526), CO2, charge 0, SMILES O=C=O
- Methyl-Co(III) corrinoid protein (MNXM5822; keggC:C06020), C20H3CoN4*21, charge 1, SMILES [*]/C1=C2/N=C(/C([*])=C3\N=C(/C([*])=C4\N([Co+]C)C([*])(C([*])([*])C4([*])[*])C4([*])N=C1C([*])([*])C4([*])[*])C([*])([*])C3([*])[*])C([*])([*])C2([*])[*]
- CoA (MNXM727276; chebi:57287), C21H32N7O16P3S, charge -4, SMILES CC(C)(COP(=O)([O-])OP(=O)([O-])OC[C@H]1O[C@@H](N2C=NC3=C2N=CN=C3N)[C@H](O)[C@@H]1OP(=O)([O-])[O-])[C@@H](O)C(=O)NCCC(=O)NCCS
- e(-) (MNXM861; chebi:10545)
EC numbers: 1.2.7.4 (anaerobic carbon-monoxide dehydrogenase); 1.2.99.2 (Transferred entry: 1.2.7.4); 2.3.1.169 (CO-methylating acetyl-CoA synthase)

The same reaction in each source database:
- ModelSEED rxn16164 (R09317): CoA + CO2 + H+ + 2 e- + Methylcorrinoid = H2O + Acetyl-CoA + Corrinoid
